# Phosphatidylcholine Biosynthesis PC(13M5/11D3) (SMP0030304, PW031186)

Organism: Homo sapiens
Category: Metabolite Pathway / Metabolic

## Description
Phosphatidylcholines (PC) are a class of phospholipids that incorporate a phosphocholine headgroup into a diacylglycerol backbone. They are the most abundant phospholipid in eukaryotic cell membranes and has both structural and signalling roles. In eukaryotes, there exist two phosphatidylcholine biosynthesis pathways: the Kennedy pathway and the methylation pathway. The Kennedy pathway begins with the direct phosphorylation of free choline into phosphocholine followed by conversion into CDP-choline and subsequently phosphatidylcholine. It is the major synthesis route in animals. The methylation pathway involves the 3 successive methylations of phosphatidylethanolamine to form phosphatidylcholine. The first reaction of the Kennedy pathway involves the cytosol-localized enzyme choline/ethanolamine kinase catalyzing the conversion of choline into phosphocholine. Second, choline-phosphate cytidylyltransferase, localized to the endoplasmic reticulum membrane, catalyzes the conversion of phosphocholine to CDP-choline. Last, choline/ethanolaminephosphotransferase catalyzes phosphatidylcholine biosynthesis from CDP-choline. It requires either magnesium or manganese ions as cofactors. A parallel Kennedy pathway forms phosphatidylethanolamine from ethanolamine - the only difference being a different enzyme, ethanolamine-phosphate cytidylyltransferase, catalyzing the second step. Phosphatidylethanolamine is also synthesized from phosphatidylserine in the mitochondrial membrane by phosphatidylserine decarboxylase. Phosphatidylethanolamine funnels into the methylation pathway in which phosphatidylethanolamine N-methyltransferase (PEMT) then catalyzes three sequential N-methylation steps to convert phosphatidylethanolamine to phosphatidylcholine. PEMT uses S-adenosyl-L-methionine as a methyl donor.

## Proteins
Phosphatidylethanolamine N-methyltransferase (PEMT, Q9UBM1); Phosphatidylserine decarboxylase proenzyme (PISD, Q9UG56); Ethanolamine-phosphate cytidylyltransferase (PCYT2, Q99447); Choline/ethanolaminephosphotransferase 1 (CEPT1, Q9Y6K0); Choline kinase alpha (CHKA, P35790); Choline-phosphate cytidylyltransferase A (PCYT1A, P49585)

## Metabolites
Adenosine diphosphate; Adenosine triphosphate; CDP-Choline; CDP-Ethanolamine; Carbon dioxide; Choline; Cytidine monophosphate; Cytidine triphosphate; DG(13M5/11D3/0:0); Ethanolamine; Hydrogen Ion; O-Phosphoethanolamine; PC(13M5/11D3); PE(13M5/11D3); PE-NMe(13M5/11D3); PE-NMe2(13M5/11D3); PS(13M5/11D3); Phosphorylcholine; Pyrophosphate; S-Adenosylhomocysteine; S-Adenosylmethionine

## Reactions
1. Ethanolamine + Adenosine triphosphate => Adenosine diphosphate + Hydrogen Ion + O-Phosphoethanolamine; catalysed by Choline kinase alpha (CHKA); EC 2.7.1.82
2. Cytidine triphosphate + O-Phosphoethanolamine => CDP-Ethanolamine + Pyrophosphate; catalysed by Ethanolamine-phosphate cytidylyltransferase (PCYT2); EC 2.7.7.14
3. DG(13M5/11D3/0:0) + CDP-Ethanolamine => Cytidine monophosphate + PE(13M5/11D3); catalysed by Choline/ethanolaminephosphotransferase 1 (CEPT1)
4. PE(13M5/11D3) + S-Adenosylmethionine => S-Adenosylhomocysteine + PE-NMe(13M5/11D3); catalysed by Phosphatidylethanolamine N-methyltransferase (PEMT)
5. PE-NMe(13M5/11D3) + S-Adenosylmethionine => S-Adenosylhomocysteine + PE-NMe2(13M5/11D3); catalysed by Phosphatidylethanolamine N-methyltransferase (PEMT); EC 2.1.1.71
6. S-Adenosylmethionine + PE-NMe2(13M5/11D3) => S-Adenosylhomocysteine + PC(13M5/11D3); catalysed by Phosphatidylethanolamine N-methyltransferase (PEMT); EC 2.1.1.71
7. Choline + Adenosine triphosphate => Adenosine diphosphate + Phosphorylcholine; catalysed by Choline kinase alpha (CHKA)
8. Cytidine triphosphate + Phosphorylcholine => CDP-Choline + Pyrophosphate; catalysed by Choline-phosphate cytidylyltransferase A (PCYT1A); EC 2.7.7.15
9. DG(13M5/11D3/0:0) + CDP-Choline => Cytidine monophosphate + PC(13M5/11D3) + Hydrogen Ion; catalysed by Choline/ethanolaminephosphotransferase 1 (CEPT1)
10. PS(13M5/11D3) => PE(13M5/11D3) + Carbon dioxide; catalysed by Phosphatidylserine decarboxylase proenzyme (PISD)

## References
PMID 19915674, PMID 22791820, PMID 10893425, PMID 24387990, PMID 24387991, PMID 7918629, PMID 9083101, PMID 14702039